Biosynthetic Transformations (MurA–MurF) in the Mur Pathway Leading from UDP-GlcNAc to UDP-MurNAc-pentapeptide (4)
Cell-Wall Recycling of the Gram-Negative Bacteria and the Nexus to Antibiotic Resistance. David A. Dik, et al. Chem Rev. ;118(12):5952-5984. PMC6855303, S4
